Possible Homo sapiens genes, matched automatically to the figure's text: CDK6, CDK4, CDK2, DHFR

Caption: Model for the regulation of replication-dependent histone H4 genes at the G1/S phase cell cycle transition via the cyclin E/CDK2/p220/HiNF-P pathway relative to the E2F/pRB pathway. See text for details.
Paper: HiNF-P Directly Links the Cyclin E/CDK2/p220NPAT Pathway to Histone H4 Gene Regulation at the G1/S Phase Cell Cycle Transition. Angela Miele, et al. Mol Cell Biol. 2005 Jul;25(14):6140-6153. PMC1168814, FIG. 8
Pathway figure: The regulation of replication-dependent histone H4 genes at the G1/S phase cell cycle transition via the cyclin E/CDK2/p220/HiNF-P pathway relative to the E2F/pRB pathway
